Organism: Paraburkholderia xenovorans (strain LB400)

Sub-pathway: (S)-dihydroorotate from bicarbonate
Step 2 of 3: Aspartate carbamoyltransferase catalytic subunit, gene pyrB (Bxeno_A0652), UniProt Q144P9, EC 2.1.3.2
  carbamoyl phosphate + L-aspartate = N-carbamoyl-L-aspartate + phosphate + H(+) [RHEA:20013]
  Evidence for the pathway: by sequence model

Sub-pathway: orotate from (S)-dihydroorotate (quinone route)
Step 1 of 1: Dihydroorotate dehydrogenase (quinone), gene pyrD (Bxeno_A1928), UniProt Q13ZM3, EC 1.3.5.2
  (S)-dihydroorotate + a quinone = orotate + a quinol [RHEA:30187]
  Cofactors: FMN
  Location: Cell membrane; Peripheral membrane protein
  Evidence for the pathway: by sequence model

Pathway: UMP biosynthesis via de novo pathway (pyrimidine metabolism) in Paraburkholderia xenovorans (strain LB400).
